Arsenic-mediated activation of EGFR signaling pathway
Molecular features in arsenic-induced lung tumors. Roland Hubaux, et al. Mol Cancer. 2013;12:20-20. PMC3626870, F3

Arsenic-mediated activation of EGFR signaling pathway. EGFR and several components of this pathway can be activated by arsenic exposure in human lung cells. This activation can be inhibited by EGFR-TKI, revealing a potential role for TKIs in the management of arsenic associated lung tumors, regardless of the mutational status of EGFR. AsIII can also induce STAT3 inhibition by targeting JAK, while it can activate STAT3 trough JNK, contributing to AKT activation.
